MNXR187967: reaction in the MetaNetX namespace

Reaction: a Delta(7)-sterol (MNXM148787) + 2 FERROCYTOCHROME-B5 (MNXM726613) + O2 (MNXM735438) = 2 FERRICYTOCHROME-B5 (MNXM726595) + 2 H2O (WATER)
Not balanced or not checked.

The same reaction in each source database:
- ModelSEED rxn48381: O2 + 2 H+ + 2 FERROCYTOCHROME-B5 + Delta7-Steroids = 2 H2O + 2 FERRICYTOCHROME-B5
